Organism: Shewanella pealeana (strain ATCC 700345 / ANG-SQ1)

Sub-pathway: (R)-pantoate from 3-methyl-2-oxobutanoate
Step 1 of 2: 3-methyl-2-oxobutanoate hydroxymethyltransferase, gene panB (Spea_0694), UniProt A8H0D4, EC 2.1.2.11
  (6R)-5,10-methylene-5,6,7,8-tetrahydrofolate + 3-methyl-2-oxobutanoate + H2O = 2-dehydropantoate + (6S)-5,6,7,8-tetrahydrofolate [RHEA:11824]
  Cofactors: Mg(2+)
  Location: Cytoplasm
  Function: Catalyzes the reversible reaction in which hydroxymethyl group from 5,10-methylenetetrahydrofolate is transferred onto alpha-ketoisovalerate to form ketopantoate.
  Evidence for the pathway: by sequence model

Sub-pathway: (R)-pantothenate from (R)-pantoate and beta-alanine
Step 1 of 1: Pantothenate synthetase, gene panC (Spea_0693), UniProt A8H0D3, EC 6.3.2.1
  (R)-pantoate + beta-alanine + ATP = (R)-pantothenate + AMP + diphosphate + H(+) [RHEA:10912]
  Location: Cytoplasm
  Function: Catalyzes the condensation of pantoate with beta-alanine in an ATP-dependent reaction via a pantoyl-adenylate intermediate.
  Evidence for the pathway: by sequence model

Pathway: (R)-pantothenate biosynthesis (cofactor biosynthesis) in Shewanella pealeana (strain ATCC 700345 / ANG-SQ1).
